Caption: Regulation of the anthocyanin pathway in two dicot species. (Asterisks denote genes for which clones have been made from Ipomoea.) The regulatory genes that have been identified in Antirrhinum and Petunia are shown along with the genes that they regulate. Abbreviations are listed in the legend for Fig. .
Paper: The evolution of plant nuclear genes. Michael T. Clegg, et al. Proc Natl Acad Sci U S A. 1997 Jul 22;94(15):7791-7798. PMC33705, F3
Pathway figure: Regulation of the anthocyanin pathway in two  dicot species
